ZNF772 (Homo sapiens): relations recorded in Comparative Toxicogenomics Database

ZNF772 is affected by Delta(9)-tetrahydrocannabinol [PMID 29691375]; N(alpha)-methyl-L-tryptophan [PMID 31054353]; acrolein [PMID 32699268, 32845096]; alpha-pinene [PMID 32699268]; benzo[a]pyrene [PMID 27901495]; cadmium atom [PMID 35301059]; ozone [PMID 32699268, 32845096]; sodium arsenite [PMID 22714537, 34032870]; temozolomide [PMID 31758290]; urethane [PMID 28818685]; volatile organic compound [PMID 32699268].